MNXR116630: reaction in the MetaNetX namespace

Reaction: a holo-[VibB aryl-carrier protein] (MNXM147011) + 2,3-dihydroxybenzoyl-5'-AMP (MNXM1978) = H(+) (MNXM1) + AMP (MNXM728294) + a 2,3-dihydroxybenzoyl-[VibB] (MNXM8040)
Mass and charge balanced.
Compounds:
- a holo-[VibB aryl-carrier protein] (MNXM147011; metacycM:holo-VibB), C14H25N3O8PS*2, charge -1, SMILES [*]N[C@@H](COP(=O)([O-])OCC(C)(C)[C@@H](O)C(=O)NCCC(=O)NCCS)C([*])=O
- 2,3-dihydroxybenzoyl-5'-AMP (MNXM1978; chebi:57417), C17H17N5O10P, charge -1, SMILES NC1=NC=NC2=C1N=CN2[C@@H]1O[C@H](COP(=O)([O-])OC(=O)C2=C(O)C(O)=CC=C2)[C@@H](O)[C@H]1O
- H(+) (MNXM1; mnx:PROTON), H, charge 1, SMILES [H+]
- AMP (MNXM728294; chebi:456215), C10H12N5O7P, charge -2, SMILES NC1=NC=NC2=C1N=CN2[C@@H]1O[C@H](COP(=O)([O-])[O-])[C@@H](O)[C@H]1O
- a 2,3-dihydroxybenzoyl-[VibB] (MNXM8040; metacycM:CPD-11951), C21H29N3O11PS*2, charge -1, SMILES [*]N[C@@H](COP(=O)([O-])OCC(C)(C)[C@@H](O)C(=O)NCCC(=O)NCCSC(=O)C1=C(O)C(O)=CC=C1)C([*])=O

The same reaction in each source database:
- MetaCyc RXN-10991: (2,3-dihydroxybenzoyl)adenylate + a holo-[VibB aryl-carrier protein] => a 2,3-dihydroxybenzoyl-[VibB] + AMP + H+
